ECH1, enoyl CoA hydratase 1, peroxisomal (Homo sapiens)
=======================================================

Lipid-related gene in the LIPID MAPS Proteome Database (LMP001046). Gene ID 1891. UniProt Q13011.

Synonyms: HPXEL
Map Location: 19q13.1
EC Number: 5.3.3.-
Summary: This gene encodes a member of the hydratase/isomerase superfamily. The gene product shows high sequence similarity to enoyl-coenzyme A (CoA) hydratases of several species, particularly within a conserved domain characteristic of these proteins. The encoded protein, which contains a C-terminal peroxisomal targeting sequence, localizes to the peroxisome. The rat ortholog, which localizes to the matrix of both the peroxisome and mitochondria, can isomerize 3-trans,5-cis-dienoyl-CoA to 2-trans,4-trans-dienoyl-CoA, indicating that it is a delta3,5-delta2,4-dienoyl-CoA isomerase. This enzyme functions in the auxiliary step of the fatty acid beta-oxidation pathway. Expression of the rat gene is induced by peroxisome proliferators. [provided by RefSeq, Jul 2008]
Function: Isomerization of 3-trans,5-cis-dienoyl-CoA to 2-trans,4- trans-dienoyl-CoA.
Pathway: Lipid metabolism; fatty acid beta-oxidation.
Similarity: Belongs to the enoyl-CoA hydratase/isomerase family.
Subcellular Location: Mitochondrion . Peroxisome .
Subunit: Homohexamer.
KEGG pathways: Peroxisome
GO function: isomerase activity (IEA); receptor binding (IPI)
GO process: fatty acid beta-oxidation (IEA)
GO component: extracellular vesicular exosome (IDA); membrane (IDA); mitochondrion (IEA); peroxisome (NAS)
Domains: ClpP/crotonase-like domain; Crontonase, C-terminal; Crotonase_core_superfam; Enoyl-CoA hydratase/isomerase, conserved site